iSB619: Fatty Acid  Biosynthesis
Organism: Staphylococcus aureus subsp. aureus N315
1 reaction and 1 gene.

1. Malonyl-CoA-ACP transacylase, EC 2.3.1.85, 2.3.1.86, 2.3.1.0, 2.3.1.39, 2.3.1.-
   Acyl carrier protein + Malonyl CoA ⇌ CoA + Malonyl-[acyl-carrier protein]  (cytosol)
   Genes: SA_RS06080